YNCD0011W (SGD:S000006709)
Organism: Saccharomyces cerevisiae S288C
Type: Gene Ontology causal activity model

Annotated activities:
- YNCD0011W acts in translational elongation [curator inference: PMID 9023104]
- YNCD0011W has triplet codon-amino acid adaptor activity [match to sequence model: PMID 9023104]
Other statements:
- YNCD0011W (located in cytosol) [curator inference: PMID 9023104]